Synthesis pathway of CMPS and PSDT
Antibacterial and antiviral N-halamine nanofibrous membranes with nanonet structure for bioprotective applications. Congcong Tian, et al. 2021 Feb 12 ;24:100668-100668. PMC7879819, F1

(a) Synthesis pathway of CMPS and PSDT. (b) Schematic illustration of preparation and biocidal procedure of PSDT/PU NNMs.
